# Argininosuccinate synthase (gene ARGG, UniProt Q8G5F2, HMDBP12526); also called Citrulline--aspartate ligase

Organism: Bifidobacterium longum NCC2705
EC: 6.3.4.5
Domains: Arginosuc_synth (PF00764)

## Reactions
Adenosine triphosphate + Citrulline + L-Aspartic acid = Adenosine monophosphate + Pyrophosphate + Argininosuccinic acid (experimental data; R01954)

## Associated metabolites
Carbamoyl

## Pathways
Alanine, aspartate and glutamate metabolism (map00250); Arginine biosynthesis (map00220); Biosynthesis of amino acids (map01230); Biosynthesis of secondary metabolites (map01110); L-arginine biosynthesis

## Gene Ontology
Biological process: arginine biosynthetic process
Cellular component: cytoplasm
Molecular function: ATP binding; argininosuccinate synthase activity

## References
PMID 12381787